2-Methylpropyl glucosinolate
KEGG compound C17256
Also called: Isobutyl glucosinolate

Properties:
* Formula: C11H21NO9S2
* Exact mass: 375.0658
* Mol weight: 375.42

Pathways:
* Biosynthesis of secondary metabolites (map01110)
* 2-Oxocarboxylic acid metabolism (map01210)

Classification:
* Phytochemical compounds > Amino acid related compounds > Glucosinolates > Glucosinolates derived from leucine
* Glycosides > S-glycosides

Cross-references:
* PubChem: 96023663
* ChEBI: 175821 79338
* J-GLOBAL: J2.806.252D
